# Serine/threonine-protein phosphatase 2A complex, B56 alpha variant
Organism: Homo sapiens
Complex Portal accession: CPX-26536
Also called: PP2A-B56a complex
Assembly: Heterotrimer

Serine/threonine protein phosphatase complex with a central role in maintaining cellular homeostasis. PP2A-B56 has been associated with maintenance of sister chromatid cohesion, regulation of kinetochore-microtubule attachment and with chromosome biorientation.

Properties: PP2A enzymes consist of heterotrimeric phosphatases comprise an elongated scaffolding “A” subunit, a catalytic “C” subunit, and a substrate-determining regulatory “B” subunit. The C subunit anchors at the C-terminal region of the A subunit, with its carboxyl-terminus sandwiched between the A and B subunits. The B subunit interacts with the N-terminal region of the A subunit.

Gene Ontology: protein phosphatase type 2A complex (GO:0000159); protein serine/threonine phosphatase activity (GO:0004722)

Components:
1. PPP2R1A (Serine/threonine-protein phosphatase 2A 65 kDa regulatory subunit A alpha isoform, UniProt P30153), 1 copy
2. PPP2CA (Serine/threonine-protein phosphatase 2A catalytic subunit alpha isoform, UniProt P67775), 1 copy
3. PPP2R5A (Serine/threonine-protein phosphatase 2A 56 kDa regulatory subunit alpha isoform, UniProt Q15172), 1 copy

EC: 3.1.3.16
Rhea reactions: RHEA:47004, RHEA:20629
Reactome: R-HSA-196206
PDB structures: 6NTS, 2ie3, 2ie4, 3k7w, 3k7v
EMDB maps: EMD-0510
Evidence: physical interaction evidence used in manual assertion (ECO:0000353); intact:EBI-64046795
References: PMID 32315618